Network computed by Xtalk for crosstalk from the Hippo signaling pathway (A) to the TGFB signaling pathway (B)
Xtalk: a path-based approach for identifying crosstalk between signaling pathways. Allison N. Tegge, et al. Bioinformatics. 2016 Jan 15;32(2):242-251. PMC4907392, F5

Network computed by Xtalk for crosstalk from the Hippo signaling pathway (A) to the TGF-β signaling pathway (B). Blue: proteins/edges in pathway A; purple: proteins/edges in pathway B; green: proteins/edges in both pathways; gray: proteins in neither pathway; black: edges annotated to neither pathway; triangles: receptors; rectangles: TFs. Undirected edges represent group/complex interactions. Solid/dashed edges represent activating/inhibitory interactions. The label ‘+p’ denotes phosphorylation interactions discussed in the text. Please see the text for a discussion of the yellow and pink polygons

Candidate Homo sapiens genes, from OCR of the figure and alias matching: SMAD7, YAP1, WWTR1, SMAD2, SMAD4, SMAD3
